Curated chemical-gene interactions, Comparative Toxicogenomics Database
Organism: Danio rerio

Effects on cell and tissue processes:
- the compound results in decreased notochord morphogenesis, in Notochord (PMID 24136191)

Compound: thiodicarb (MeSH C027971)
